Polychlorinated Biphenyls
Tursiops truncatus, Comparative Toxicogenomics Database, MeSH D011078

Polychlorinated Biphenyls results in increased expression of protein:
- CYP1A1 (PMID 17324949)
